choline biosynthesis II

Organism: Arabidopsis thaliana
Source: AraCyc PMN 17

Reactions in order:
1. H+ + L-serine => ethanolamine + CO2 (EC 4.1.1; RXN-5641)
   enzyme: serine decarboxylase, encoded by AT1G43710.1
2. S-adenosyl-L-methionine + ethanolamine => H+ + N-monomethylethanolamine + S-adenosyl-L-homocysteine (EC 2.1.1; RXN-5761)
   no enzyme is linked to this step in the database
3. S-adenosyl-L-methionine + N-monomethylethanolamine => H+ + N-dimethylethanolamine + S-adenosyl-L-homocysteine (EC 2.1.1; RXN-5762)
   no enzyme is linked to this step in the database
4. S-adenosyl-L-methionine + N-dimethylethanolamine => H+ + choline + S-adenosyl-L-homocysteine (EC 2.1.1; RXN-5763)
   no enzyme is linked to this step in the database

Genes (1): EMB1075

Identifier: PWY-3542
Pathway class: Choline Biosynthesis
Part of: superpathway of choline biosynthesis
References: PMID 12215503, 11461929, 14634155, 11481443

Summary:
Supporting evidence for this pathway in Arabidopsis thaliana col: This pathway is on the list of Ubiquitous Plant Pathways (UPP) that was generated for the COMET project, which includes pathways that are thought to be present in all or most land plants. All UPP pathways are automatically imported into databases regardless of Pathologic predictions. Summary from MetaCyc: General Background Choline is a quaternary ammonium compound and a fundamental metabolite for eukaryotic organisms, forming the head group of important phospholipids such as phosphatidylcholine [PMID 12215503]. Choline is also the precursor for the neurotransmitter acetylcholine, and serves as a precursor for the formation of the important osmoprotectant glycine betaine (see glycine betaine biosynthesis III (plants) for an example). Most plants synthesize choline, since phosphatidylcholine accounts for 40 to 60% of lipids in non-plastid plant membranes [PMID 12215503]. Animals cannot synthesize choline, which must be consumed through the diet, making it a vitamin. It is usually grouped within the B-complex vitamins. Most microbes are not able to produce choline, although many have transporters for its uptake. About This Pathway The first step in choline biosynthesis is the direct decarboxylation of serine to ethanolamine [PMID 11461929], which is catalyzed by a serine decarboxylase unique to plants [PMID 14634155]. Ethanolamine is widely recognized as the entrance compound to choline biosynthesis. The synthesis of choline from ethanolamine may take place at three parallel pathways, where three consecutive N-methylation steps are carried out either on free bases, phospho-bases, or phosphatidyl-bases [PMID 11481443]. The N-methylation of free base intermediates has been demonstrated in crude extracts of castor bean (Ricinus communis) endosperm tissue. In this nutritive tissue the first methylation step appears to favor ethanolamine over phosphoethanolamine, which was thought to be the key substrate for further metabolic steps in the plant's choline/phosphocholine biosynthesis. The resulting monomethylethanolamine (MMEta) is than converted partially to dimethylethanolamine (DMEta) or phosphorylated to phosphomonomethylethanolamine (PMMEta). The DMEta is again partitioned between methylation to choline (Cho) and phosphorylation to phosphodimethylethanolamine (PDMEta). Taken together, it has been demonstrated that N-methylation in castor bean takes part on two different levels of intermediates, the free base laevel to produce choline (Cho) and the phospho-base level to generate phosphocholine (P-Cho). The metabolic fate of the end products of those two pathways is different. Free choline accumulates in a major sequestered pool, and is more or less inaccessible for phosphatidylcholin biosynthesis. In contrast, phosphocholin is decidedly involved in this pathway supported by a high in vitro activity of the nucleotide (CDP) pathway as found in castor bean endosperm. Although the rate and direction of choline recycling still remains to be investigated, the extractable enzyme activities acting on different intermediate levels indicated a well developed capability of this plant to work efficiently with small, highly regulated pools.
